MNXR134146: reaction in the MetaNetX namespace

Reaction: L-leucine (MNXM1106761) + Trp-Leu (MNXM145114) = Leu-Trp-Leu (MNXM168146) + H2O (WATER)
Mass and charge balanced.

The same reaction in each source database:
- SABIO-RK 9961: H2O + L-Leucyl-L-tryptophyl-L-leucine = L-Leucine + L-Tryptophyl-L-leucine
